Organism: Arabidopsis thaliana
Source: PlantGSEA

Genes (13):
- ACA11 (autoinhibited Ca2+-ATPase 11)
- ACA7
- ADC1 (arginine decarboxylase 1)
- AT3G61820 (Eukaryotic aspartyl protease family protein)
- AT4G10970 (ribosome maturation factor)
- AT5G48830 (phosphoglycolate phosphatase)
- GLR1.3 (glutamate receptor 1.3)
- MIR172a (ncRNA)
- MIR172b (ncRNA)
- MIR172c (ncRNA)
- MIR172d (ncRNA)
- MIR172e (ncRNA)
- NMD3 (nonsense-mediated mRNA decay NMD3 family protein)

Set: BREAKFIELD_ADJUSTED_XXX-MIR172EX2
Predicted and Adjusted targets of ath-miR172e-star according to Breakfield et al., Genome Research 2011.
Collection: other
